Phb1 (MGI:MGI:97572)
GO-CAM causal activity model. Organism: Mus musculus.

Annotated activities:
- Phb1 acts causally upstream of or within DNA biosynthetic process [mutant phenotype: PMID 18480465]
- Phb1 acts causally upstream of or within negative regulation of transcription by RNA polymerase II [direct assay: PMID 18480465]
- Phb1 has transcription corepressor activity [direct assay: PMID 18480465]
Other statements:
- Phb1 (located in mitochondrial inner membrane) [high throughput direct assay: PMID 12865426]
- Phb1 (located in mitochondrion (part of brain)) [high throughput direct assay: PMID 14651853]
- Phb1 (located in mitochondrion (part of heart)) [direct assay: PMID 11884367]
- Phb1 (located in mitochondrion (part of heart)) [high throughput direct assay: PMID 14651853]
- Phb1 (located in mitochondrion (part of liver)) [high throughput direct assay: PMID 14651853]
- Phb1 (located in mitochondrion (part of metanephros)) [high throughput direct assay: PMID 14651853]
- Phb1 (located in mitochondrion) [high throughput direct assay: PMID 18614015]
- Phb1 (located in nucleus) [direct assay: PMID 18480465]